Gas2l3 (MGI:MGI:1918780)
GO-CAM causal activity model. Organism: Mus musculus.

Annotated activities:
- Gas2l3 acts causally upstream of or within response to bacterium [PMID 23012479]